Cr2 (MGI:MGI:88489)
GO-CAM causal activity model. Organism: Mus musculus.

Annotated activities:
- Cr2 has complement receptor activity [PMID 11728339]
- Cr2 has protein binding; input C3 [PMID 11728339]
- Cr2 has protein homodimerization activity [PMID 11728339]
- Cr2 has signaling receptor activity [PMID 11728339]
Other statements:
- Cr2 (located in external side of plasma membrane (part of B cell)) [PMID 8041705]
- Cr2 (located in external side of plasma membrane (part of B cell; part of spleen)) [PMID 15909309]
- Cr2 (located in external side of plasma membrane (part of follicular B cell)) [PMID 11435465]
- Cr2 (located in external side of plasma membrane (part of marginal zone B cell of spleen)) [PMID 11435465]
- Cr2 (located in external side of plasma membrane) [PMID 14662849]
- Cr2 (part of signaling receptor complex) [PMID 23382219]